# Phosphonoacetaldehyde + NADPH + H+ <=> 2-Hydroxyethylphosphonate + NADP+
KEGG reaction R08861

[Equation]
Phosphonoacetaldehyde + NADPH + H+ <=> 2-Hydroxyethylphosphonate + NADP+

[Compounds]
NADPH (C00005, C21H30N7O17P3)
NADP+ (C00006, C21H29N7O17P3)
H+ (C00080, H)
Phosphonoacetaldehyde (C03167, C2H5O4P)
2-Hydroxyethylphosphonate (C06451, C2H7O4P)

[Substrate-product pairs]
NADPH / NADP+ (RC00001)
Phosphonoacetaldehyde / 2-Hydroxyethylphosphonate (RC00087)

[Pathways]
Phosphonate and phosphinate metabolism (map00440)
Biosynthesis of various antibiotics (map00998)
Metabolic pathways (map01100)
Biosynthesis of secondary metabolites (map01110)

[Modules]
Fosfomycin biosynthesis, phosphoenolpyruvate => fosfomycin (M00903)

[Orthologs]
phosphonoacetaldehyde reductase (fomC, K12901)

[Comment]
PnAA reductase
